NDN
Type: protein
Organism: Homo sapiens
Identifier: Q99608
Protein name: Necdin

Targets:
- NDN up-regulates CDKN2A (indirect). PMID 24392140
- NDN down-regulates BMI1 (indirect). PMID 24392140
- NDN up-regulates the activity of EID1 by binding. PMID 18557765
- NDN stabilizes PPARGC1A by binding. PMID 26971449
- NDN down-regulates the activity of E2F1 by binding. PMID 24392139
- NDN destabilizes PIAS1 by binding. PMID 24911587
- NDN increases the expression of MYC by transcriptional regulation. PMID 24349431